C1a-C1a:C1d+*-*+C1d:*-*; C1c-C1d:*-C1a:C1d+C6a+O1a-C5a+C6a+O1a; C1d-C5a:C1a-*:C1a+C1c+O1a-C1a+C1d+O5a
KEGG reaction class RC00836 (atom-type changes at the reaction centre, the different atoms and the matched atoms)

## Substrate-product pairs
  (R)-2,3-Dihydroxy-3-methylbutanoate / (S)-2-Acetolactate
  2-Acetolactate / 2,3-Dihydroxy-3-methylbutanoate

## Reactions
  (R)-2,3-Dihydroxy-3-methylbutanoate + NAD+ <=> (S)-2-Acetolactate + NADH + H+ (R10916)
  2-Acetolactate + NADPH + H+ <=> 2,3-Dihydroxy-3-methylbutanoate + NADP+ (R03051)
  (R)-2,3-Dihydroxy-3-methylbutanoate + NADP+ <=> (S)-2-Acetolactate + NADPH + H+ (R04439)

## Pathways
  Pantothenate and CoA biosynthesis (rn00770)

## Orthologs
  ketol-acid reductoisomerase [EC:1.1.1.86] (K00053)
